Class: G protein-coupled receptor

Ligands:
1. Approved drug: haloperidol (agonist; human; PMID 20022913)
2. bergapten (agonist; pEC50 5.6; human; PMID 26501253)
3. cucurbitacin B (agonist; pEC50 5.2; human; PMID 23283334)
4. denatonium (agonist; pEC50 4.1; human; PMID 23283334)
5. strychnine (agonist; pEC50 4.5; human; PMID 20022913)

Target: TAS2R10
Family: Taste 2 receptors
Genes: human TAS2R10